A lipid-related gene of Macaca mulatta (LIPID MAPS Proteome Database).

EC Number: 2.5.1.-
Function: Converts protoheme IX and farnesyl diphosphate to heme O.
Similarity: Belongs to the ubiA prenyltransferase family.
Subcellular Location: Mitochondrion membrane
KEGG pathways: Cytochrome c oxidase; Metabolic pathways; Oxidative phosphorylation; Porphyrin and chlorophyll metabolism
GO function: cytochrome-c oxidase activity (IEA); protoheme IX farnesyltransferase activity (IEA)
GO process: aerobic respiration (IEA); heme a biosynthetic process (IEA); heme O biosynthetic process (IEA); mitochondrial fission (IEA); respiratory chain complex IV assembly (IEA)
GO component: integral component of membrane (IEA); mitochondrial membrane (IEA)
Domains: Protohaem IX farnesyltransferase; Protohaem IX farnesyltransferase, mitochondria; UbiA prenyltransferase family

Together, these records describe COX10, COX10 homolog, cytochrome c oxidase assembly protein, heme A: farnesyltransferase (yeast) (Macaca mulatta).